carnosol
Homo sapiens, Comparative Toxicogenomics Database, MeSH C068623

Carnosol results in decreased activity of protein:
- CYP1A2, CYP2C19, CYP2C9, CYP2D6, CYP3A4 (PMID 34592323)

Carnosol results in increased expression of mRNA:
- GCLC, GCLM (PMID 20116392)

Carnosol results in increased expression of protein:
- HMOX1 (PMID 20116392)

Carnosol results in increased localization of protein:
- NFE2L2 (PMID 20116392)

Carnosol results in increased glutathionylation of protein:
- RELA (PMID 20116392)

Interactions in context:
- HMOX1 mutant form inhibits the reaction [carnosol inhibits the reaction [TNF protein affects the localization of RELA protein]] (PMID 20116392)
- [HMOX1 mutant form inhibits the reaction [carnosol results in increased expression of HMOX1 protein]] which results in increased expression of ICAM1 protein (PMID 20116392, 20116392)
- HMOX1 mutant form inhibits the reaction [carnosol results in increased glutathionylation of RELA protein] (PMID 20116392)
- NFE2L2 mutant form inhibits the reaction [carnosol results in increased expression of HMOX1 protein] (PMID 20116392)
- [NFE2L2 mutant form inhibits the reaction [carnosol results in increased expression of HMOX1 protein]] which results in increased expression of ICAM1 protein (PMID 20116392)
- Buthionine Sulfoximine inhibits the reaction [carnosol inhibits the reaction [TNF protein results in increased expression of ICAM1 protein]] (PMID 20116392)
- carnosol inhibits the reaction [TNF protein results in increased expression of ICAM1 mRNA] (PMID 20116392)
- carnosol inhibits the reaction [TNF protein results in increased expression of ICAM1 protein] (PMID 20116392)
- NFE2L2 mutant form inhibits the reaction [carnosol inhibits the reaction [TNF protein results in increased expression of ICAM1 protein]] (PMID 20116392)
- carnosol inhibits the reaction [TNF protein results in increased phosphorylation of IKBKB protein] (PMID 20116392)
- NFE2L2 mutant form inhibits the reaction [carnosol inhibits the reaction [TNF protein affects the localization of RELA protein]] (PMID 20116392)
- NFE2L2 mutant form inhibits the reaction [carnosol results in increased glutathionylation of RELA protein] (PMID 20116392)
- carnosol inhibits the reaction [TNF protein results in increased phosphorylation of and results in increased degradation of NFKBIA protein] (PMID 20116392)
- Buthionine Sulfoximine inhibits the reaction [carnosol inhibits the reaction [TNF protein affects the localization of RELA protein]] (PMID 20116392)
- Buthionine Sulfoximine inhibits the reaction [carnosol results in increased glutathionylation of RELA protein] (PMID 20116392)
- carnosol inhibits the reaction [TNF protein affects the localization of RELA protein] (PMID 20116392)
- [carnosol inhibits the reaction [TNF protein affects the localization of RELA protein]] which results in increased glutathionylation of RELA protein (PMID 20116392)
- diethyl maleate inhibits the reaction [carnosol inhibits the reaction [TNF protein affects the localization of RELA protein]] (PMID 20116392)
- diethyl maleate inhibits the reaction [[carnosol inhibits the reaction [TNF protein affects the localization of RELA protein]] which results in increased glutathionylation of RELA protein] (PMID 20116392)
